Subunit: ETS2
Organism: Homo sapiens

Complexes listed under this subunit:
- ETS2 x3 [PDB; PDB:4mhv, PDB:4bqa]
- ETS2-ERG complex: ERG, ETS2 [CORUM, Compleat; PMID 9334186]